The Epstein Barr Virus (Human Herpes Virus 4) Gp42 (Gp42) Family (TC 1.G.21)

Transporter Classification Database family. Class 1: Channels/Pores; subclass 1.G: Viral Fusion Pores.

Feng and Jia 2016 described the molecular mechanisms of glycoprotein-induced fusion and entry of herpesviruses. Gp42 serves this function in Epstein Barr Virus.